MNXR132370: unspecific monooxygenase

Reaction: 7-Methoxyresorufin + O2 + NADPH = NADP(+) + methanol + resorufin
Not balanced or not checked.
Compounds:
- 7-Methoxyresorufin (MNXM166684; sabiorkM:29481), C13H9NO3, charge 0, SMILES COC1=CC=C2N=C3C=CC(=O)C=C3OC2=C1
- O2 (MNXM735438; chebi:15379), O2, charge 0, SMILES O=O
- NADPH (MNXM738702; chebi:57783), C21H26N7O17P3, charge -4, SMILES NC(=O)C1=CN([C@@H]2O[C@H](COP(=O)([O-])OP(=O)([O-])OC[C@H]3O[C@@H](N4C=NC5=C4N=CN=C5N)[C@H](OP(=O)([O-])[O-])[C@@H]3O)[C@@H](O)[C@H]2O)C=CC1
- NADP(+) (MNXM5; chebi:58349), C21H25N7O17P3, charge -3, SMILES NC(=O)C1=CC=C[N+]([C@@H]2O[C@H](COP(=O)([O-])OP(=O)([O-])OC[C@H]3O[C@@H](N4C=NC5=C4N=CN=C5N)[C@H](OP(=O)([O-])[O-])[C@@H]3O)[C@@H](O)[C@H]2O)=C1
- methanol (MNXM729799; chebi:17790), CH4O, charge 0, SMILES [H]OC([H])([H])[H]
- resorufin (MNXM80720; chebi:51602), C12H7NO3, charge 0, SMILES O=C1C=CC2=NC3=CC=C(O)C=C3OC2=C1
EC numbers: 1.14.14.1 (unspecific monooxygenase)

The same reaction in each source database:
- SABIO-RK 13827: H+ + NADPH + O2 + 7-Methoxyresorufin = Methanol + NADP+ + Resorufin
